moutan cortex
Homo sapiens, Comparative Toxicogenomics Database, MeSH C038881

Effects on cell and tissue processes:
- moutan cortex results in increased negative regulation of intracellular calcium activated chloride channel activity, in HEK293 Cells (PMID 30859657)
